SYNCRIP
Organism: Homo sapiens

Complexes listed under this subunit:
- C-to-U editosome complex: SYNCRIP, APOBEC1 x2, HNRNPAB, A1CF [ComplexPortal; PMID 8999813, 11727199, 12881431, 14755292, 11352648, 11134005, 21496894]
- CRD-mediated mRNA stability complex: SYNCRIP, YBX1, HNRNPU, DHX9, IGF2BP1 [Compleat, ComplexPortal; PMID 19029303, 12024010, 23640942, 11278713, 14755292]